Vmn1r6 (MGI:MGI:2159456)
GO-CAM causal activity model. Organism: Mus musculus.

Annotated activities:
- Vmn1r6 acts causally upstream of or within response to pheromone [PMID 11802169]
- Vmn1r6 has pheromone binding [PMID 11802169]
- Vmn1r6 has pheromone receptor activity [PMID 11802169]
Other statements:
- Vmn1r6 (located in plasma membrane) [PMID 11802169]